Kndc1 (MGI:MGI:1923734)
GO-CAM causal activity model. Organism: Mus musculus.

Annotated activities:
- Kndc1 has guanyl-nucleotide exchange factor activity [PMID 17984326]
- Kndc1 acts causally upstream of or within cerebellar granule cell differentiation [PMID 17984326]
- Kndc1 acts causally upstream of or within regulation of dendrite development [PMID 17984326]
- Kndc1 acts causally upstream of or within positive regulation of protein phosphorylation [PMID 17984326]
- Kndc1 acts causally upstream of or within regulation of dendrite morphogenesis [PMID 17984326]
- Kndc1 has protein binding; input 1700009N14Rik; occurs in cerebellum [PMID 17984326]
- Kndc1 has protein binding; input Map2 [PMID 17984326]
Other statements:
- Kndc1 (located in dendrite (part of pyramidal neuron; part of hippocampus)) [PMID 17984326]
- Kndc1 (located in neuronal cell body (part of pyramidal neuron; part of hippocampus)) [PMID 17984326]
- Kndc1 (part of guanyl-nucleotide exchange factor complex) [PMID 17984326]